ACACB
Organism: Homo sapiens

Complexes listed under this subunit:
- ACACB x4 [PDB; PDB:3gid, PDB:3ff6, PDB:5kkn]